Organism: Anaeromyxobacter dehalogenans (strain 2CP-C)

Member: Phosphate acyltransferase, gene plsX (Adeh_2751), UniProt Q2ILJ2, EC 2.3.1.274
  a fatty acyl-[ACP] + phosphate = an acyl phosphate + holo-[ACP] [RHEA:42292]
  Location: Cytoplasm
  Evidence for the pathway: by sequence model
Member: Glycerol-3-phosphate acyltransferase, gene plsY (Adeh_4194), UniProt Q2IH98, EC 2.3.1.275
  an acyl phosphate + sn-glycerol 3-phosphate = a 1-acyl-sn-glycero-3-phosphate + phosphate [RHEA:34075]
  Location: Cell inner membrane; Multi-pass membrane protein
  Evidence for the pathway: by sequence model

Pathway: phospholipid metabolism (lipid metabolism) in Anaeromyxobacter dehalogenans (strain 2CP-C).
